References for The T4 Holin (T4 Holin) Family (TC 1.E.8)

Catalao MJ., Gil F., Moniz-Pereira J., Sao-Jose C. and Pimentel M. (2013). Diversity in bacterial lysis systems: bacteriophages show the way. FEMS Microbiol Rev. 37(4):554-71.
Chen, Y. and R. Young. (2016). The Last r Locus Unveiled: T4 RIII Is a Cytoplasmic Antiholin. J. Bacteriol. 198: 2448-2457.
Maciejewska, B., B. Roszniowski, A. Espaillat, A. Kęsik-Szeloch, G. Majkowska-Skrobek, A.M. Kropinski, Y. Briers, F. Cava, R. Lavigne, and Z. Drulis-Kawa. (2016). Klebsiella phages representing a novel clade of viruses with an unknown DNA modification and biotechnologically interesting enzymes. Appl. Microbiol. Biotechnol. [Epub: Ahead of Print]
Miller, E.S., E. Kutter, G. Mosig, F. Arisaka, T. Kunisawa, and W. Rüger. (2003). Bacteriophage T4 genome. Microbiol. Mol. Biol. Rev. 67: 86-156.
Moussa, S.H., J.L. Lawler, and R. Young. (2014). Genetic Dissection of T4 Lysis. J. Bacteriol. 196: 2201-2209.
Moussa, S.H., V. Kuznetsov, T.A. Tran, J.C. Sacchettini, and R. Young. (2012). Protein determinants of phage T4 lysis inhibition. Protein. Sci. 21: 571-582.
Ramanculov, E. and R. Young. (2001c). An ancient player unmasked: T4 rI encodes a t-specific antiholin. Mol. Microbiol. 41: 575-583.
Ramanculov, E. and R. Young. (2001a). Functional analysis of the phage T4 holin in a λ context. Mol. Genet. Genomics 265: 345-353.
Ramanculov, E. and R. Young. (2001b). Genetic analysis of the T4 holin: timing and topology. Gene 265: 25-36.
Schwarzkopf, J.M.F., R.P. Viveros, A.N. Burdur, D. Mehner-Breitfeld, N. Tschowri, and T. Brüser. (2025). The short cytoplasmic region of phage T4 holin is essential for the transition from impermeable membrane protein complexes to permeable pores. Front Microbiol 16: 1579756.
Tran, T.A., D.K. Struck, and R. Young. (2007). The T4 RI antiholin has an N-terminal signal anchor release domain that targets it for degradation by DegP. J. Bacteriol.189: 7618-7625.
Tran, T.A.T., D.K. Struck, and R. Young. (2005). Periplasmic domains define holin-antiholin interactions in T4 lysis inhibition. J. Bacteriol. 187: 6631-6640.